Caloxanthin (cpd14998) in ModelSEED biochemistry

formula C40H56O3, charge 0, mass 584.0; SMILES CC1=C(/C=C/C(C)=C/C=C/C(C)=C/C=C/C=C(C)/C=C/C=C(C)/C=C/C2=C(C)C[C@@H](O)[C@H](O)C2(C)C)C(C)(C)C[C@H](O)C1; InChIKey PKHJWTKRKQNNJE-RJLXQHJHSA-N

KEGG C16282; MetaCyc CPD-15032

Formed in:
- Zeaxanthin => Caloxanthin (rxn07632)
- NADH + O2 + H+ + Zeaxanthin => H2O + NAD + Caloxanthin (rxn41308)
Consumed in:
- Caloxanthin => Nostoxanthin (rxn07633)
- NADH + O2 + H+ + Caloxanthin => H2O + NAD + Nostoxanthin (rxn46088)